# 4-hydroxy-3-methylbut-2-en-1-yl diphosphate synthase (flavodoxin) (gene ISPG, UniProt Q6G1X4, HMDBP12249); also called 1-hydroxy-2-methyl-2-(E)-butenyl 4-diphosphate synthase

Organism: Bartonella henselae str. Houston-1
EC: 1.17.7.3
Specific function: Converts 2C-methyl-D-erythritol 2,4-cyclodiphosphate (ME-2,4cPP) into 1-hydroxy-2-methyl-2-(E)-butenyl 4-diphosphate.
Domains: GcpE (PF04551)

## Pathways
Biosynthesis of secondary metabolites (map01110); isopentenyl diphosphate biosynthesis via DXP pathway; Terpenoid backbone biosynthesis (map00900)

## Associated metabolites
2-C-Methyl-D-erythritol

## Gene Ontology
Biological process: terpenoid biosynthetic process; isopentenyl diphosphate biosynthetic process, methylerythritol 4-phosphate pathway
Molecular function: 4 iron, 4 sulfur cluster binding; iron ion binding; 4-hydroxy-3-methylbut-2-en-1-yl diphosphate synthase activity

## References
PMID 15210978